Oxidoreductase
Organism: Homo sapiens
Source: UniProt keyword, keyword

Members (585):
AASS, ACAD10, ACAD11, ACAD8, ACAD9, ACADL, ACADM, ACADS, ACADSB, ACADVL, ACOX1, ACOX2, ACOX3, ACOXL, ADH1A, ADH1B, ADH1C, ADH4, ADH5, ADH6, ADH7, ADHFE1, ADI1, ADO, AGMO, AIFM1, AIFM2, AIFM3, AKR1A1, AKR1B1, AKR1B10, AKR1B15, AKR1C1, AKR1C2, AKR1C3, AKR1C4, AKR1C8, AKR1D1, AKR1E2, AKR7A2, AKR7A3, AKR7L, ALDH18A1, ALDH1A1, ALDH1A2, ALDH1A3, ALDH1B1, ALDH1L1, ALDH1L2, ALDH2
ALDH3A1, ALDH3A2, ALDH3B1, ALDH3B2, ALDH4A1, ALDH5A1, ALDH6A1, ALDH7A1, ALDH8A1, ALDH9A1, ALKBH1, ALKBH2, ALKBH3, ALKBH4, ALKBH5, ALKBH6, ALKBH7, ALOX12, ALOX12B, ALOX15, ALOX15B, ALOX5, ALOXE3, AMBP, AOC1, AOC2, AOC3, AOX1, ASPH, ASPHD1, ASPHD2, BBOX1, BCKDHA, BCKDHB, BCO1, BCO2, BDH1, BDH2, BLVRA, BLVRB, CAT, CBR1, CBR3, CBR4, CDO1, CH25H, CHCHD4, CHDH, CLIC1, CLIC2
CLIC3, CLIC4, CLIC5, CLIC6, COQ6, COQ7, COX15, COX6A1, COX6A2, COX7A1, COX7A2, CP, CPOX, CRYL1, CRYM, CRYZ, CRYZL1, CTBP1, CTBP2, CYB561A3, CYB5R1, CYB5R2, CYB5R3, CYB5R4, CYB5RL, CYBA, CYBB, CYBRD1, CYGB, CYP11A1, CYP11B1, CYP11B2, CYP17A1, CYP19A1, CYP1A1, CYP1A2, CYP1B1, CYP20A1, CYP21A2, CYP24A1, CYP26A1, CYP26B1, CYP26C1, CYP27A1, CYP27B1, CYP27C1, CYP2A13, CYP2A6, CYP2A7, CYP2B6
CYP2C18, CYP2C19, CYP2C8, CYP2C9, CYP2D6, CYP2D7, CYP2E1, CYP2F1, CYP2J2, CYP2R1, CYP2S1, CYP2U1, CYP2W1, CYP39A1, CYP3A4, CYP3A43, CYP3A5, CYP3A7, CYP46A1, CYP4A11, CYP4A22, CYP4B1, CYP4F11, CYP4F12, CYP4F2, CYP4F22, CYP4F3, CYP4F8, CYP4V2, CYP4X1, CYP4Z1, CYP51A1, CYP7A1, CYP7B1, CYP8B1, D2HGDH, DAO, DBH, DCXR, DDO, DECR1, DECR2, DEGS1, DEGS2, DHCR24, DHCR7, DHDH, DHFR, DHFR2, DHODH
DHRS1, DHRS11, DHRS12, DHRS13, DHRS2, DHRS3, DHRS4, DHRS4L1, DHRS4L2, DHRS7, DHRS7B, DHRS7C, DHRS9, DHRSX, DHTKD1, DIO1, DIO2, DIO3, DLD, DMGDH, DNAJC10, DOHH, DPYD, DUOX1, DUOX2, DUS1L, DUS2, DUS3L, DUS4L, EGLN1, EGLN2, EGLN3, EHHADH, ENOX1, ENOX2, EPX, ERO1A, ERO1B, ETFDH, ETHE1, FA2H, FADS1, FADS2, FADS2B, FADS3, FADS6, FAR1, FAR2, FASN, FDXR
FMO1, FMO2, FMO3, FMO4, FMO5, FMO6P, FOXRED1, FOXRED2, FRRS1, FTH1, FTMT, FTO, FXN, G6PD, GAPDH, GAPDHS, GCDH, GFER, GFOD2, GFUS, GLDC, GLUD1, GLUD2, GMPR, GMPR2, GPD1, GPD1L, GPD2, GPX1, GPX2, GPX3, GPX4, GPX5, GPX6, GPX7, GPX8, GRHPR, GSR, GSTA1, GSTO1, GSTO2, H6PD, HAAO, HADH, HADHA, HAO1, HAO2, HEPH, HEPHL1, HGD
HIBADH, HIF1AN, HMGCR, HMOX1, HMOX2, HPD, HPDL, HPGD, HR, HSD11B1, HSD11B1L, HSD11B2, HSD17B1, HSD17B10, HSD17B11, HSD17B12, HSD17B13, HSD17B14, HSD17B2, HSD17B3, HSD17B4, HSD17B6, HSD17B7, HSD17B8, HSD3B1, HSD3B2, HSD3B7, HSDL2, IDH1, IDH2, IDH3A, IDO1, IDO2, IFI30, IL4I1, IMPDH1, IMPDH2, IVD, IYD, JMJD1C, JMJD4, JMJD6, JMJD7, KCNAB1, KCNAB2, KCNAB3, KDM1A, KDM1B, KDM2A, KDM2B
KDM3A, KDM3B, KDM4A, KDM4B, KDM4C, KDM4D, KDM4E, KDM4F, KDM5A, KDM5B, KDM5C, KDM5D, KDM6A, KDM6B, KDM7A, KDM8, KDSR, KIAA1191, KMO, L2HGDH, LBR, LDHA, LDHAL6A, LDHAL6B, LDHB, LDHC, LDHD, LOX, LOXL1, LOXL2, LOXL3, LOXL4, LPO, MAOA, MAOB, MB, MDH1, MDH1B, MDH2, ME1, ME2, ME3, MECR, MGST2, MGST3, MICAL1, MICAL2, MICAL3, MIOX, MMACHC
MOXD1, MOXD2P, MPO, MSMO1, MSRA, MSRB1, MSRB2, MSRB3, MTARC1, MTARC2, MTHFD1, MTHFD2, MTHFD2L, MTHFR, MTRR, NDOR1, NDUFAF5, NDUFS1, NDUFS2, NDUFS3, NDUFS7, NDUFS8, NDUFV1, NDUFV2, NGB, NOS1, NOS2, NOS3, NOX1, NOX3, NOX4, NOX5, NOXRED1, NQO1, NQO2, NSDHL, NXN, OGDH, OGDHL, OGFOD1, OGFOD2, OGFOD3, OSGIN1, OSGIN2, OXNAD1, P3H1, P3H2, P3H3, P4HA1, P4HA2
P4HA3, P4HTM, PAH, PAM, PAOX, PCYOX1, PCYOX1L, PDHA1, PDHA2, PDHB, PECR, PEDS1, PGD, PHF2, PHF8, PHGDH, PHYH, PHYHD1, PIPOX, PIR, PLOD1, PLOD2, PLOD3, PNPO, POR, PPOX, PRDX1, PRDX2, PRDX3, PRDX4, PRDX5, PRDX6, PRODH, PRODH2, PRXL2B, PTGES, PTGR1, PTGR2, PTGR3, PTGS1, PTGS2, PXDN, PXDNL, PYCR1, PYCR2, PYCR3, PYROXD1, PYROXD2, QDPR, QSOX1
QSOX2, RDH10, RDH11, RDH12, RDH13, RDH14, RDH16, RDH5, RDH8, RETSAT, RIOX1, RIOX2, RNLS, RRM1, RRM2, RRM2B, RSBN1, RSBN1L, RTN4IP1, SARDH, SC5D, SCCPDH, SCD, SCD5, SDHA, SDHB, SDR16C5, SDR39U1, SDR42E1, SDR42E2, SDR9C7, SELENBP1, SELENON, SELENOT, SESN1, SESN2, SESN3, SLC27A5, SMOX, SOD1, SOD2, SOD3, SORD, SPR, SQLE, SQOR, SRD5A1, SRD5A2, SRD5A3, SRXN1
STEAP2, STEAP3, STEAP4, SUMF1, SUOX, TBXAS1, TDO2, TECR, TECRL, TET1, TET2, TET3, TH, TM7SF2, TMLHE, TP53I3, TPH1, TPH2, TPO, TXNDC12, TXNDC5, TXNRD1, TXNRD2, TXNRD3, TYR, TYRP1, TYW5, UGDH, UTY, VAT1, VAT1L, VKORC1, VKORC1L1, WWOX, XDH